Yeast pheromone response system (PRS)
Single‐cell profiling screen identifies microtubule‐dependent reduction of variability in signaling. C Gustavo Pesce, et al. Mol Syst Biol. 2018 Apr;14(4):e7390. PMC5884679, F1

Binding of the ligand, α‐factor, to a seven‐helix transmembrane receptor, Ste2, in the MATa cell depicted, causes the dissociation of the α subunit of a trimeric G‐protein, Gpa1, from the βγ dimer, Ste4/Ste18. This event causes the recruitment to the plasma membrane of the scaffold protein Ste5, leading to the assembly and activation of the MAP kinase cascade (MAPKKK Ste11, MAPKK Ste7) and the detachment from the scaffold of the Erk1/2‐like MAPKs Fus3 and Kss1 (Dohlman & Thorner, ). In the cytoplasm, activated Fus3 and Kss1 phosphorylate targets including Ste5 (Bhattacharyya et al, ; Malleshaiah et al, ), and in the nucleus, they phosphorylate Dig1, Dig2, and Ste12 (Tedford et al, ). These events comprise the pathway subsystem, P; that is, the subsystem that transmits the signal to the promoters of inducible genes. Activation of Ste12 leads to the induction of approximately 100 pheromone‐responsive genes (PRGs) (Roberts et al, ) and their expression via the expression subsystem G (defined in the text).

Possible Homo sapiens genes, matched automatically to the figure's text: DDIT4, CDC42, STK24, PRB3
